IL-1 signaling pathway
Organism: Rattus norvegicus. WikiPathways WP355.
Classified as: interleukin-1 signaling pathway

The interleukin 1 family of cytokines includes interleukin-1 alpha (IL1A), beta (IL1B) and the IL-1 receptor antagonist (IL1RN). These bind to the IL-1 receptor (IL1R1) as well as its decoy receptor, IL1R2. Upon binding to the ligands, interleukin-1 alpha or beta, IL1R1 interacts with IL-1 receptor accessory protein (IL1RAP) to activate the MAPK/JNK signaling modules. The MAPK pathway leads to activation of NFkB complex. As both IL-1 and TNF alpha stimulate the MAPK signaling module and activate NFkB, they are synergistic and complement each other's activity.

Source: NetPath http://www.netpath.org/pathways?path_id=NetPath_13

NetPath 13:  IL-1 Signaling Pathway
NetPath (http://www.netpath.org) is a collaborative project between PandeyLab at Johns Hopkins University (http://pandeylab.igm.jhmi.edu) and the Institute of Bioinformatics (http://www.ibioinformatics.org).  If you use this pathway, you must cite the NetPath website until the pathway is published.

http://www.netpath.org

How the pathway is wired (the order is not curated; it follows the arrows of the diagram):
1. Il1rap leads to TOLLIP
2. Il1rap leads to Irak1
3. TOLLIP leads to TOLLIP
4. Irak1 -- Myd88
5. Irak1 leads to Irak1
6. Irak1 leads to Traf6
7. Irak1 -- Traf6
8. Myd88 leads to Irak2
9. Myd88 leads to Irak1
10. Myd88 leads to MAPK8
11. Irak2 leads to Irak2
12. Traf6 -- Traf6
13. Traf6 leads to PRKCZ
14. Traf6 leads to SQSTM1
15. Ptpns1 (Sirpa) leads to PTPN11
16. IRAK3 leads to IRAK3
17. MAP3K7 leads to MAP3K14
18. MAP3K7 -- MAP3K7IP2
19. Irak1 leads to MAP3K7
20. Irak1 leads to MAP3K7IP2
21. D -- D
22. D leads to MAP3K7IP2
23. D leads to MAP2K1
24. MAP2K1 -- D
25. D leads to MAPK3
26. D leads to Irak1
27. PTPN11 -- D
28. MAP3K14 leads to MAP3K14
29. MAP3K14 leads to CHUK
30. CHUK leads to NFKBIB
31. Traf6 leads to MAP3K14
32. IKBKAP (Elp1) leads to CHUK
33. Il1r1 -- D
34. Traf6 -- Il1r2
35. Traf6 leads to Il1rap
36. MAP3K7IP1 (Tab1) leads to MAP3K7IP2 (dashed line)
37. CAPN1 leads to Il1a
38. Il1a leads to Il1a (dashed line)
39. CASP1 leads to Il1b
40. Il1b leads to Il1b (dashed line)
41. NFKB1 -- CY -> NU
42. CY -> NU leads to NFKBIA (dashed line)
43. IRAK4 -- IRAK4
44. IRAK4 -- Irak1

Also drawn, without a connecting line: MAP3K7IP2; MAP3K7; Irak4; Gene Symbol; CAPNS1; CHUK; Traf6; MAP3K7IP1 (Tab1)

Members (36): Il1b, Il1rn, Il1rap, Il1r1, Il1a, Il1r2, Myd88, Irak4, Irak3, Tollip, Peli1, Map3k7, Tab1, Mapk8, Map3k14, Chuk, Elp1, Sqstm1, Prkcz, Sirpa, Ptpn11, Irak2, Capn1, Capns1, Casp1, Mapk1, Akt1, Traf6, Nfkbia, Nfkbib, Map2k1, Mapk3, Rela, Nfkb1, Plcg1, Irak1

Diagram labels: Accession Number: NetPath 13; Receptor; CY->EX; Ligand; Molecule in the pathway; PM -> CY; Proteins in a complex interaction; Enzyme complex; Molecular association; (Protein-protein interaction); Reaction through unknown mechanisms/molecules; Autophosphorylation; Acetylation; CY -> NU; Deacetylation; Glycosylation; Methylation; Demethylation; Palmitoylation; Phosphorylation; Dephosphorylation; Proteolytic cleavage; Sumoylation; Desumoylation; Ubiquitination; Deubiquitination; Activation; Inhibition; Cytoplasm; Extracellular; Endosome; Golgi apparatus; Mitochondria; Nucleus; Plasma membrane